A drug

[Efficacy]
Pharmaceutic aid (gelation)

Name of this drug: Gellan gum (NF)
KEGG drug D08927

[Cross-references]
CAS: 71010-52-1
PubChem: 96025610
